Fgf6 (MGI:MGI:95520)
Organism: Mus musculus
Type: Gene Ontology causal activity model

Annotated activities:
- Fgf6 acts causally upstream of or within cartilage condensation [PMID 8565825]
- Fgf6 acts causally upstream of or within fibroblast growth factor receptor signaling pathway [GO_REF:0000008]
- Fgf6 acts causally upstream of or within myoblast differentiation [PMID 8223280]
- Fgf6 acts causally upstream of or within positive regulation of cell population proliferation [GO_REF:0000008]